# Terpendole E + 4 NADPH + 4 Oxygen + 4 H+ <=> 13-Desoxyterpendole I + Formate + 4 NADP+ + 5 H2O
KEGG reaction R10376

Equation
Terpendole E + 4 NADPH + 4 Oxygen + 4 H+ <=> 13-Desoxyterpendole I + Formate + 4 NADP+ + 5 H2O

Compounds
H2O (C00001, H2O)
NADPH (C00005, C21H30N7O17P3)
NADP+ (C00006, C21H29N7O17P3)
Oxygen (C00007, O2)
Formate (C00058, CH2O2)
H+ (C00080, H)
Terpendole E (C20536, C28H39NO3)
13-Desoxyterpendole I (C20542, C27H35NO4)

Substrate-product pairs
NADPH / NADP+ (RC00001)
Terpendole E / 13-Desoxyterpendole I (RC03143)

Pathways
Indole diterpene alkaloid biosynthesis (map00403)
Biosynthesis of secondary metabolites (map01110)

Enzymes
(EC 1.14.13.-)

Orthologs
cytochrome P450 monooxygenase (LTMP, TERP, K18392)

Comment
P450 monooxygenase, TerP
multi-step reaction
